Pathway figure: Unwelcome Complement
Paper: Unwelcome Complement. Maciej M. Markiewski, et al. Cancer Res. ;69(16):6367-6370. PMC2727567, F1
Candidate Homo sapiens genes, from OCR of the figure and alias matching: FH, C4A, C3, MASP1, MASP2

Caption: The complement system can be activated through three distinctive pathways: The classical pathway (CP) is initiated when C1q binds to its various targets. Bound C1q activates C1r and C1s within the C1 complex, and C1s then cleaves C2 and C4. The lectin pathway (LP) begins with the binding of mannose-binding lectin (MBL) or ficolins to pathogen-associated molecular patterns (PAMPs) or apoptotic host cells. This binding activates MBL-associated serine proteases (MASPs), which cleave C4, generating C4a (which is released) and C4b. As a result of the cleavage of C2 and C4 by the CP or LP, C4b combines with C2a to form the CP C3 convertase, which cleaves C3 into C3a and C3b. The alternative pathway (AP) is initiated by low-grade cleavage of C3 in plasma and the generation of a small amount of C3b. This C3b binds factor B (fB), which is then cleaved into Ba and Bb. This cleavage leads to the formation of the “initial” AP C3 convertase, which, like the CP convertase, cleaves C3 into C3a and C3b. C3a is released, and C3b binds to activating surfaces. Surface-bound C3b binds additional fB, which is cleaved within this complex, leading to the formation of the AP C3 convertase. The C3 convertase can amplify complement activation induced by the CP or LP. C3b can bind to C4b2a or C3bBb to form the CP or AP (not shown) C5 convertase, respectively, which cleave C5 into C5a and C5b. The C5a is released, and C5b contributes, together with C6–C9, to the formation of the terminal complement complex (TCC). Complement effectors generated during activation can limit tumor growth. The C3b cleavage product iC3b binds to tumor cells, and through its interaction with complement receptor (CR) 3 on mononuclear phagocytes and natural killer (NK) cells enhances antibody-dependent cellular cytotoxicity (ADCC). The TCC is thought to contribute to complement-dependent cytotoxicity (CDC), which is one of the mechanisms for eliminating tumor cells by means of therapeutic antibodies. Some complement proteins accelerate tumor growth. C5a probably generated through the CP, recruits neutrophil-like myeloid-derived suppressor cells (PMN-MDSCs) to tumors. PMN-MDSCs migrate to tumors and produce highly immunosuppressive reactive oxygen species (ROS) and reactive nitrogen species (RNS) that inhibit the anti-tumor T-cell response. In addition, C5a enhances the production of ROS and RNS by monocyte-like myeloid-derived suppressor cells (MO-MDSCs) in the tumor microenvironment. Tumor cells are protected from complement attack by membrane complement regulatory proteins (mCRPs) and soluble complement inhibitors, secreted in the tumor microenvironment, such as factor H (fH) and factor I (fI). Factor H is a cofactor for fI-mediated cleavage of C3b to iC3b and accelerates the decay of the alternative pathway C3 convertase.
